Text mining of the figure suggests these Homo sapiens genes: HSR, HSF1, ATF6

Caption: Overview of proteostasis pathways. 1. Proteins are synthesized on ribosomes, and molecular chaperones aid in synthesis and proper folding. 2. When proteins are misfolded and reach the end of their life or there is a disruption in proteostasis, two major pathways are responsible for protein degradation: A, the ubiquitin-proteasome pathway and B, the autophagy lysosomal pathway. A variety of stresses can promote the formation of misfolded proteins and toxic aggregates. The heat shock response (HSR) is regulated by the transcription factor, heat shock factor 1 (Hsf1). Hsf1 is normally held in an inactive, monomeric state by chaperones such as Hsp70 and Hsp90. When misfolded protein species become sufficiently abundant, Hsf1 can no longer efficiently compete for binding to chaperones and then undergoes trimerization and translocation to the nucleus. The unfolded protein response (UPR) is activated when misfolded proteins accumulate in the ER. The UPR sensors PERK, IRE1, and ATF6 are normally held in an inactive state by the ER chaperone, Grp78. Misfolded proteins titrate Grp78 away from these sensor proteins which are subsequently activated and trigger the UPR. ER, endoplasmic reticulum.
Paper: The role of cellular proteostasis in antitumor immunity. Rebecca Mercier, et al. J Biol Chem. 2022 May;298(5):101930. PMC9108985, F1
Pathway figure: Cellular proteostasis in antitumor immunity
